Alpha-glycerophosphate cycle in Drosophila virilis (Fruit fly)

Class: Phospholipid metabolism

Member: Glycerol-3-phosphate dehydrogenase [NAD(+)], cytoplasmic, gene Gpdh1, UniProt P07735, EC 1.1.1.8
  sn-glycerol 3-phosphate + NAD(+) = dihydroxyacetone phosphate + NADH + H(+) [RHEA:11092]
  Location: Cytoplasm
